cAMP-dependent protein kinase catalytic subunit beta (PRKACB, UniProt P22694)

Organism: Homo sapiens
Cofactors: Magnesium
EC: 2.7.11.11

Reactions catalysed
cAMP => cAMP + cAMP-dependent protein kinase catalytic subunit beta
Ethylene-responsive transcription factor ESR1 => Ethylene-responsive transcription factor ESR1 + Phosphate
Cyclic AMP-responsive element-binding protein 1 => Cyclic AMP-responsive element-binding protein 1 + Phosphate
Ethylene-responsive transcription factor ESR1 => Ethylene-responsive transcription factor ESR1 with phosphate
Cyclic AMP-responsive element-binding protein 1 => Cyclic AMP-responsive element-binding protein 1 with phosphate
Rho guanine nucleotide exchange factor 7 => Rho guanine nucleotide exchange factor 7 with phosphate
Myosin light chain kinase, smooth muscle => Myosin light chain kinase, smooth muscle + Phosphate

Function
Mediates cAMP-dependent signaling triggered by receptor binding to GPCRs. PKA activation regulates diverse cellular processes such as cell proliferation, the cell cycle, differentiation and regulation of microtubule dynamics, chromatin condensation and decondensation, nuclear envelope disassembly and reassembly, as well as regulation of intracellular transport mechanisms and ion flux. Regulates the abundance of compartmentalized pools of its regulatory subunits through phosphorylation of PJA2 which binds and ubiquitinates these subunits, leading to their subsequent proteolysis (PubMed:12420224, PubMed:21423175). Phosphorylates GPKOW which regulates its ability to bind RNA (PubMed:21880142).